# SUA1-UBA2 complex

Organism: Homo sapiens
Source: CORUM
Cell line: HeLa cells; expression in Sf-9 cells
Purification: far western blotting
Reference: PMID 9920803

Human Uba2 bound SUMO-1 and this complex had the activity of the SUMO-1 activating enzyme.

Subunits (2):
- SAE1 (SUMO1 activating enzyme subunit 1): SUMO-activating enzyme subunit 1
- UBA2 (ubiquitin like modifier activating enzyme 2): SUMO-activating enzyme subunit 2

Functions: protein sumoylation
